Pathway figure: NF-kB pathway
Paper: Hematopoietic stem cell transplantation in 29 patients hemizygous for hypomorphic IKBKG/NEMO mutations. Charline Miot, et al. Blood. 2017 Sep 21;130(12):1456-1467. PMC5609334, F1
Candidate Homo sapiens genes, from OCR of the figure and alias matching: BCR, FAS, EDAR

Caption: NF-kB pathway. Immune receptor signaling pathways leading to NF-κB activation can be grouped into 4 categories on the basis of the surface receptors involved: developmental receptors (receptor activator of NF-κB, vascular endothelial growth factor receptor-3, and ectodysplasin-A receptor), antigen receptors (T-cell receptor [TCR] and B-cell receptor [BCR]), members of the TNF receptor superfamily (TNF-Rs: tumor necrosis factor receptors, CD40, FAS, etc), and members of the Toll-interleukin receptors superfamily (TIR: IL-1 receptors and TLRs). The protein of the NF-kB signaling pathway (NEMO) responsible for EDA-ID is shown in black.
